Type: fusion protein
Organism: Homo sapiens

Targets:
- [this fusion protein] up-regulates the activity of AEP complex (complex) by binding. PMID 19956800
- [this fusion protein] up-regulates the activity of BCOR by binding. PMID 12776190
- [this fusion protein] up-regulates the activity of DOT1L by binding. PMID 23996074
- [this fusion protein] increases the expression of MECOM by methylation. PMID 22553314
- [this fusion protein] represses the expression of CBFB by transcriptional regulation (indirect). PMID 24449215
- [this fusion protein] represses the expression of Core Binding Factor complex (complex) by transcriptional regulation (indirect). PMID 24449215
- [this fusion protein] represses the expression of RUNX1 by transcriptional regulation (indirect). PMID 24449215
- [this fusion protein] represses the expression of miR-495 (microRNA) by transcriptional regulation (indirect). PMID 24332853

Regulator: MLL-AF9
Identifier: SIGNOR-FP5